# Protein MTL1 (MTL1, UniProt P53214)

Organism: Saccharomyces cerevisiae S288C

## Regulation
Protein MTL1 activates (+) RHO1 GDP-GTP exchange protein 1
Protein MTL1 activates (+) RHO1 GDP-GTP exchange protein 2

## Function
Putative plasma membrane sensor; involved in cell integrity signaling and stress response during glucose starvation and oxidative stress; has structural and functional similarity to Mid2p; MTL1 has a paralog, MID2, that arose from the whole genome duplication. - Yeast Genome